Reaction: NADH + 2 H(+) + 4,4'-diaponeurosporenoate = 4,4'-diaponeurosporenal + NAD(+) + H2O
Mass and charge balanced.

The same reaction in each source database:
- MetaCyc: 4,4'-diaponeurosporenal + H2O + NAD+ => 4,4'-diaponeurosporenoate + NADH + 2 H+
- Rhea: 4,4'-diaponeurosporenal + NAD(+) + H2O = 4,4'-diaponeurosporenoate + NADH + 2 H(+)
- ModelSEED: H2O + NAD + 4,4'-Diaponeurosporen-4-al = NADH + 2 H+ + 4,4'-Diaponeurosporenic acid

Names: 4,4'-diaponeurosporenal dehydrogenase; RXN-9307.c
EC numbers: 1.1.1.-; 1.2.1.M7
Source identifiers: MetaCyc RXN-9307, Rhea 42384, ModelSEED rxn25490
MetaNetX MNXR122753
